Data on one enzyme class from the literature (BRENDA) (part 3 of 10)
Reaction: L-glutaminyl-peptide = 5-Oxoprolyl-peptide + NH3

Inhibitors (-) (continued):
- 1-Benzylimidazole (isoDromeQC); Drosophila melanogaster [Schilling 2007b]
- 1-Benzylimidazole (weak inhibition; weak inhibition); Homo sapiens [Pozzi 2018]
- 1-methyl-4-(beta-aminoethyl)-imidazole; Homo sapiens [Schilling 2003b]
- 1-methyl-5-(beta-aminoethyl)-imidazole; Homo sapiens [Schilling 2003b]
- 1-Methylimidazole; Homo sapiens, Mus musculus, Drosophila melanogaster [Schilling 2003b, Ruiz-Carrillo 2011, Koch 2012a]
- 1-Methylimidazole (isoDromeQC); Drosophila melanogaster [Schilling 2007b]
- 1-O-linolyl-2-O-palmitoyl-3-O-(6'-deoxy-6'-sulfo-D-glucopyranosyl)-glycerol; Homo sapiens [Xu 2019, Hielscher-Michael 2016]
- 1-O-palmitoyl-2-O-linolenyl-3-O-(6'-deoxy-6'-sulfo-D-glucopyranosyl)-glycerol; Homo sapiens [Xu 2019, Hielscher-Michael 2016]
- 1-vinylimidazole; Homo sapiens [Schilling 2003b, Huang 2005a]
- 1-vinylimidazole (weak inhibition; weak inhibition); Homo sapiens [Pozzi 2018]
- 2,3-dihydro-3-(3-(4-methyl-1H-imidazol-1-yl)propyl)-2-thioxoquinazolin-4(1H)-one; Homo sapiens [Buchholz 2009]
- 2,3-dihydro-3-(3-(5-methyl-1H-imidazol-1-yl)propyl)-2-thioxoquinazolin-4(1H)-one; Homo sapiens [Buchholz 2009]
- 2,3-dihydro-6-methyl-3-(3-(5-methyl-1H-imidazol-1-yl)propyl)-5-phenyl-2-thioxothieno[2,3-d]pyrimidin-4(1H)-one; Homo sapiens [Buchholz 2009]
- 2,6-dipicolinic acid (time-dependent inactivation); Mus musculus [Schilling 2005]
- 2-(2,3-dimethoxyphenyl)-5,7-dihydroxy-4H-chromen-4-one (87.7% inhibition at 0.1 mM); Homo sapiens [Li 2016]
- 2-(2,3-dimethoxyphenyl)-7-hydroxy-4H-chromen-4-one (54.3% inhibition at 0.1 mM); Homo sapiens [Li 2016]
- 2-(2,4-dimethoxyphenyl)-5,7-dihydroxy-4H-chromen-4-one (71.7% inhibition at 0.1 mM); Homo sapiens [Li 2016]
- 2-(2-fluorophenyl)-5,7-dihydroxy-4H-chromen-4-one (84.2% inhibition at 0.1 mM); Homo sapiens [Li 2016]
- 2-(2-fluorophenyl)-7-hydroxy-4H-chromen-4-one (60.8% inhibition at 0.1 mM); Homo sapiens [Li 2016]
- 2-(3,4-dimethoxyphenyl)-7-hydroxy-4H-chromen-4-one (68.3% inhibition at 0.1 mM); Homo sapiens [Li 2016]
- 2-(3-fluorophenyl)-7-hydroxy-4H-chromen-4-one (63.3% inhibition at 0.1 mM); Homo sapiens [Li 2016]
- 2-(4-(dimethylamino)phenyl)-7-hydroxy-4H-chromen-4-one (90.3% inhibition at 0.1 mM); Homo sapiens [Li 2016]
- 2-(4-ethoxyphenyl)-5,7-dihydroxy-4H-1-benzopyran-4-one; Homo sapiens [Vijayan 2019]
- 2-(4-ethoxyphenyl)-5,7-dihydroxy-4H-chromen-4-one (91.5% inhibition at 0.1 mM); Homo sapiens [Li 2016]
- 2-(4-ethoxyphenyl)-7-hydroxy-4H-chromen-4-one (67.6% inhibition at 0.1 mM); Homo sapiens [Li 2016]
- 2-(4-ethylphenyl)-5,7-dihydroxy-4H-chromen-4-one (85.2% inhibition at 0.1 mM); Homo sapiens [Li 2016]
- 2-(4-ethylphenyl)-7-hydroxy-4H-chromen-4-one (79.5% inhibition at 0.1 mM); Homo sapiens [Li 2016]
- 2-(4-fluorophenyl)-7-hydroxy-4H-chromen-4-one (74.2% inhibition at 0.1 mM); Homo sapiens [Li 2016]
- 2-(furan-2-yl)-7-hydroxy-4H-chromen-4-one (68.7% inhibition at 0.1 mM); Homo sapiens [Li 2016]
- 2-(furan-3-yl)-7-hydroxy-4H-chromen-4-one (61.4% inhibition at 0.1 mM); Homo sapiens [Li 2016]
- 2-aminobenzimidazole; Homo sapiens [Schilling 2003b]
- 2-cyano(3,4,5-trimethoxyphenyl)-3-(3-(5-methyl-1H-imidazol-1-yl)propyl)guanidine; Homo sapiens [Buchholz 2009]
- 2-cyano(3-(5-methyl-1H-imidazol-1-yl)propyl)-3-(3,4-dimethylphenyl)guanidine; Homo sapiens [Buchholz 2009]
- 2-cyano-1-[3-(5-methyl-1H-imidazol-1-yl)propyl]-4-phenylbenzene-1-guanidine; Homo sapiens [Buchholz 2009]
- 2-ethyl-4-methyl-imidazole; Homo sapiens [Schilling 2003b]
- 2-mercaptoethanol; Mus musculus [Schilling 2005]
- 2-methyl-benzylimidazole; Homo sapiens [Schilling 2003b]
- 3,5-diamino-1,2-S4-triazole (0.14 mM, 10% inhibition); Homo sapiens [Huang 2005b]
- 3-(3-(1H-imidazol-1-yl)propyl)-2,3-dihydro-2-thioxoquinazolin-4(1H)-one; Homo sapiens [Buchholz 2009]
- 3-(3-(1H-imidazol-1-yl)propyl)-2,3-dihydro-7-methyl-2-thioxothieno[3,2-d]pyrimidin-4(1H)-one; Homo sapiens [Buchholz 2009]
- 3-(5-methyl-1H-imidazol-1-yl)-6-phenyl-2-sulfanylidene-2,3-dihydrothieno[2,3-d]pyrimidin-4(1H)-one; Homo sapiens [Vijayan 2019]
- 3-[(1H-imidazol-1-yl)methyl]aniline; Homo sapiens [Xu 2019]
- 3-[3-(1H-imidazol-1-yl)propyl]-2-thioxo-1,2,3,5,6,7-hexahydro-4H-cyclopenta[4,5]thieno[2,3-d]pyrimidin-4-one; Homo sapiens [Buchholz 2009]
- 3-[3-(1H-imidazol-1-yl)propyl]-2-thioxo-2,3,5,6,7,8,9,10-octahydrocycloocta[4,5]thieno[2,3-d]pyrimidin-4(1H)-one; Homo sapiens [Buchholz 2009]
- 3-[3-(1H-imidazol-1-yl)propyl]-2-thioxo-2,3,5,6,7,8-hexahydro[1]benzothieno[2,3-d]pyrimidin-4(1H)-one; Homo sapiens [Buchholz 2009]
- 3-[3-(1H-imidazol-1-yl)propyl]-2-thioxoimidazolidin-4-one; Homo sapiens [Schilling 2003b]
- 3-[3-(5-methyl-1H-imidazol-1-yl)propyl]-2-sulfanylidene-2,3,5,6,7,8-hexahydro[1]benzothieno[2,3-d]pyrimidin-4(1H)-one; Homo sapiens [Xu 2019]
- 3-[3-(5-methyl-1H-imidazol-1-yl)propyl]-2-sulfanylidene-2,3-dihydroquinazolin-4(1H)-one; Homo sapiens [Xu 2019]
- 3-[3-(5-methyl-1H-imidazol-1-yl)propyl]-2-thioxo-2,3,5,6,7,8,9,10-octahydrocycloocta[4,5]-thieno[2,3-d]pyrimidin-4(1H)-one; Homo sapiens [Buchholz 2009]
- 3-[3-(5-methyl-1H-imidazol-1-yl)propyl]-2-thioxo-2,3,5,6,7,8-hexahydro[1]benzothieno[2,3-d]pyrimidin-4(1H)-one; Homo sapiens [Buchholz 2009]
- 3-[4-(1H-imidazol-1-yl)butoxy]benzaldehyde; Homo sapiens [Xu 2019]
- 3-Amino-1,2,4-triazole (0.14 mM, 15% inhibition); Homo sapiens [Huang 2005b]
- 3-fluoro-3',4'-dimethoxy-N-[3-(4-methyl-1H-imidazol-1-yl)propyl][1,1'-biphenyl]-2-amine; Homo sapiens [Xu 2019]
- 4'-fluoro-N-[3-(4-methyl-1H-imidazol-1-yl)propyl][1,1'-biphenyl]-2-amine; Homo sapiens [Xu 2019]
- 4-(2-imidazol-1-yl-ethoxy)-benzoic acid; Homo sapiens [Schilling 2003b]
- 4-[2-(1H-imidazol-1-yl)ethoxy]benzaldehyde; Homo sapiens [Xu 2019]
- 4-[2-[4-([1-[(3-aminophenyl)methyl]-1H-imidazol-2-yl]methyl)-1H-imidazol-1-yl]ethoxy]benzaldehyde; Homo sapiens [Xu 2019]
- 4-imidazole-carboxaldehyde; Homo sapiens [Schilling 2003b]
- 4-methylimidazole; Drosophila melanogaster [Schilling 2007b]
- 4-phenyl-1,2,4-triazoleine-3,5-dione (0.14 mM, 22% inhibition); Homo sapiens [Huang 2005b]
- 5,6-dimethoxy-N-(3-(5-methyl-1H-imidazol-1-yl)propyl)-1Hbenzo[d]imidazol-2-amine; Homo sapiens [Tran 2019]
- 5,6-dimethoxy-N-[3-(5-methyl-1H-imidazol-1-yl)propyl]-1,3-benzothiazol-2-amine; Homo sapiens [Tran 2019]
- 5,6-dimethoxy-N-[3-(5-methyl-1H-imidazol-1-yl)propyl]-1H-benzimidazol-2-amine; Homo sapiens [Tran 2019]
- 5,7-dihydroxy-2-(3-methylphenyl)-4H-1-benzopyran-4-one; Homo sapiens [Xu 2019]
- 5,7-dihydroxy-2-(3-methylthiophen-2-yl)-4H-chromen-4-one (91.6% inhibition at 0.1 mM); Homo sapiens [Li 2016]
- 5,7-dihydroxy-2-(5-methylthiophen-2-yl)-4H-1-benzopyran-4-one; Homo sapiens [Vijayan 2019]
- 5,7-dihydroxy-2-(5-methylthiophen-2-yl)-4H-chromen-4-one (92.4% inhibition at 0.1 mM); Homo sapiens [Li 2016]
- 5,7-dihydroxy-2-(m-tolyl)-4H-chromen-4-one (93.0% inhibition at 0.1 mM); Homo sapiens [Li 2016]
- 5,7-dihydroxy-2-(thiophen-2-yl)-4H-1-benzopyran-4-one; Homo sapiens [Vijayan 2019]
- 5,7-dihydroxy-2-(thiophen-2-yl)-4H-chromen-4-one (92.6% inhibition at 0.1 mM); Homo sapiens [Li 2016]
- 5-(5-[[(3,4-dimethoxyphenyl)sulfanyl]methyl]-1,3,4-oxadiazol-2-yl)-1H-benzimidazole; Homo sapiens [Xu 2019]
- 5-(5-[[(pyridin-4-yl)methyl]sulfanyl]-1,3,4-oxadiazol-2-yl)-1H-benzimidazole; Homo sapiens [Xu 2019]
- 5-(methylthio)-1-H-tetrazole (0.14 mM, 11% inhibition); Homo sapiens [Huang 2005b]
- 5-[5-(2-phenylethyl)-1,3,4-oxadiazol-2-yl]-1H-benzimidazole; Homo sapiens [Xu 2019]
- 5-amino-3H-imidazole-4-carboxylic acid amide; Homo sapiens [Schilling 2003b]
- 5-hydroxymethyl-4-methyl-imidazole; Homo sapiens [Schilling 2003b]
- 6-benzyl-2,3-dihydro-3-(3-(5-methyl-1H-imidazol-1-yl)propyl)-2-thioxothieno[2,3-d]pyrimidin-4(1H)-one; Homo sapiens [Buchholz 2009]
- 6-methylpterin; Sus scrofa [Busby 1987]
- 7-hydroxy-2-(2-(trifluoromethyl)phenyl)-4H-chromen-4-one (70.8% inhibition at 0.1 mM); Homo sapiens [Li 2016]
- 7-hydroxy-2-(2-methoxyphenyl)-4H-chromen-4-one (54.5% inhibition at 0.1 mM); Homo sapiens [Li 2016]
- 7-hydroxy-2-(3,4,5-trimethoxyphenyl)-4H-chromen-4-one (68.7% inhibition at 0.1 mM); Homo sapiens [Li 2016]
- 7-hydroxy-2-(4-(methylthio)phenyl)-4H-chromen-4-one (75.8% inhibition at 0.1 mM); Homo sapiens [Li 2016]
- 7-hydroxy-2-(4-hydroxyphenyl)-4H-chromen-4-one (71.8% inhibition at 0.1 mM); Homo sapiens [Li 2016]
- 7-hydroxy-2-(4-methoxyphenyl)-4H-chromen-4-one (75.2% inhibition at 0.1 mM); Homo sapiens [Li 2016]
- 7-hydroxy-2-(5-methylfuran-2-yl)-4H-chromen-4-one (78.9% inhibition at 0.1 mM); Homo sapiens [Li 2016]
- 7-hydroxy-2-(pyridin-2-yl)-4H-chromen-4-one (62.4% inhibition at 0.1 mM); Homo sapiens [Li 2016]
- 7-hydroxy-2-(pyridin-3-yl)-4H-chromen-4-one (65.2% inhibition at 0.1 mM); Homo sapiens [Li 2016]
- 7-hydroxy-2-(pyridin-4-yl)-4H-chromen-4-one (87.1% inhibition at 0.1 mM); Homo sapiens [Li 2016]
- 8-hydroxyquinoline (time-dependent inactivation); Mus musculus [Schilling 2005]
- apigenin; Homo sapiens [Xu 2019]
- apigenin (75.2% inhibition at 0.1 mM); Homo sapiens [Li 2016]
- ascorbate; Sus scrofa [Busby 1987]
- benzimidazole; Carica papaya, Homo sapiens, Mus musculus, Rattus norvegicus, Drosophila melanogaster [Schilling 2004, Schilling 2003b, Schilling 2005, Cynis 2008b, Schilling 2008a, Ruiz-Carrillo 2011, Koch 2012a, Koch 2012b]
- benzimidazole (competitive); Homo sapiens, Mus musculus [Stephan 2009]
- benzimidazole (isoDromeQC); Drosophila melanogaster [Schilling 2007b]
- benzylimidazole; Mus musculus, Homo sapiens, Rattus norvegicus, Drosophila melanogaster [Schilling 2005, Cynis 2008b, Schilling 2008a, Ruiz-Carrillo 2011, Koch 2012a]
- benzylimidazole (competitive); Homo sapiens, Mus musculus [Stephan 2009]
- cacodylate; Homo sapiens [Huang 2011]
- Citric acid (inactivation at pH 5.5, Zn2+ protects); Mus musculus [Schilling 2005]
- CuCl2 (0.1 mM); Sus scrofa [Busby 1987]
- cysteamine; Homo sapiens, Mus musculus [Cynis 2008b, Stephan 2009, Ruiz-Carrillo 2011, Koch 2012b, Xu 2019]
- cysteamine (competitive); Mus musculus [Schilling 2005]
- cysteamine (isoDromeQC); Drosophila melanogaster [Schilling 2007b]
- diethyl dicarbonate (rapid inactivation by modification of three essential His residues, at neutral pH, partial reactivation with hydroxylamine); Homo sapiens [Bateman 2001]
- dipicolinic acid; Ixodes scapularis [Huang 2014]
- dipicolinic acid (inactivated enzyme can be fully restored by addition of Zn2+ in the presence of equimolar concentrations of EDTA, little reactivation by Co2+ and Mn2+); Homo sapiens [Schilling 2003b]
- EDTA; Homo sapiens [Cynis 2008b]
- EFRH-NH2 (competitive inhibitor with L-glutaminyl-7-amido-4-methylcumarin as substrate); Homo sapiens, Mus musculus [Seifert 2009]
- EFRHHDSGYE-NH2 (competitive inhibitor with L-glutaminyl-7-amido-4-methylcumarin as substrate); Homo sapiens, Mus musculus [Seifert 2009]
- ethanolamine; Mus musculus [Schilling 2005]
- ethyl-1H-tetrazole-4-acetate (0.14 mM, 9% inhibition); Homo sapiens [Huang 2005b]
- ethylamine; Mus musculus [Schilling 2005]
- ethylenediamine; Mus musculus [Schilling 2005]
- ethylmercaptane; Mus musculus [Schilling 2005]
- FADH2 (2 mM); Sus scrofa [Busby 1987]
- Gln-tert-butyl ester; Carica papaya, Homo sapiens [Schilling 2003a]
- H-Gln-7-amido-4-methylcoumarin (substrate inhibition); Arabidopsis thaliana, Solanum tuberosum, Homo sapiens, Rattus norvegicus [Schilling 2007a, Cynis 2008b, Schilling 2008a]
- H-Gln-beta-naphthylamide (substrate inhibition); Arabidopsis thaliana, Solanum tuberosum, Homo sapiens, Rattus norvegicus [Schilling 2007a, Cynis 2008b, Schilling 2008a]
- H-His-Trp-OH; Homo sapiens [Schilling 2003b]
- imidazol-4-carbonic acid methylester; Homo sapiens [Schilling 2003b]
- imidazole; Homo sapiens, Mus musculus, Rattus norvegicus, Drosophila melanogaster [Schilling 2003b, Schilling 2005, Cynis 2008b, Schilling 2008a, Stephan 2009, Ruiz-Carrillo 2011, Koch 2012a, Koch 2012b]
- imidazole (isoDromeQC); Drosophila melanogaster [Schilling 2007b]
- L-Gln-2-naphthylamide (substrate inhibition); Xanthomonas campestris [Huang 2010]
- L-glutamine-4-nitroanilide (substrate inhibition; substrate inhibition, isoDromeQC); Drosophila melanogaster [Schilling 2007b]
- L-glutaminyl-7-amido-4-methylcoumarin (substrate inhibition); Homo sapiens [Stephan 2009]
- L-glutaminyl-beta-naphthylamide (substrate inhibition); Homo sapiens, Mus musculus [Stephan 2009]
- L-histamine; Homo sapiens [Schilling 2003b]
- L-histidinamide; Homo sapiens [Schilling 2003b]
- L-histidine; Homo sapiens [Schilling 2003b]
- L-histidinol; Homo sapiens [Schilling 2003b]
- methyl N-[(2S)-1-hydroxy-2-[[3-(5-methyl-1H-imidazol-1-yl)propyl]amino]-3-phenylpropyl]-L-alaninate; Homo sapiens [Tran 2019]
- methylimidazole; Mus musculus, Homo sapiens [Schilling 2005, Cynis 2008b, Stephan 2009]
- N''-cyano-N-(2,3-dihydro-1,4-benzodioxin-6-yl)-N'-[3-(5-methyl-1H-imidazol-1-yl)propyl]guanidine; Homo sapiens [Xu 2019]
- N''-cyano-N-(5-methyl-1H-imidazol-1-yl)-N'-(3,4,5-trimethoxyphenyl)guanidine; Homo sapiens [Vijayan 2019]
- N''-cyano-N-methyl-N'-[3-(4-methyl-1H-imidazol-1-yl)propyl]guanidine; Homo sapiens [Xu 2019]
- N''-cyano-N-methyl-N'-[3-(5-methyl-1H-imidazol-1-yl)propyl]guanidine; Homo sapiens [Xu 2019]
- N,N-dimethylcysteamine; Mus musculus [Stephan 2009]
- N-((E)-4-(3-(4-(2-aminoethyl)piperazin-1-yl)-3-oxoprop-1-en-1-yl)phenyl)-N'-(3-(5-methyl-1H-imidazol-1-yl)propyl)thiourea; Homo sapiens [Ngo 2018]
- N-((E)-4-(3-oxo-3-(piperazin-1-yl)prop-1-en-1-yl)phenyl)-N'-(3-(5-methyl-1H-imidazol-1-yl)propyl)thiourea; Homo sapiens [Ngo 2018]
- N-((E)-4-(3-oxo-3-(piperidin-4-ylamino)prop-1-en-1-yl)phenyl)-N'-(3-(5-methyl-1H-imidazol-1-yl)propyl)thiourea; Homo sapiens [Ngo 2018]
- N-(1-(3-(1H-imidazol-1-yl)propylamino)-2-nitrovinyl)-2,3-dihydrobenzo[b][1,4]-dioxin-6-amine; Homo sapiens [Buchholz 2009]
- N-(1-(3-(1H-imidazol-1-yl)propylamino)-2-nitrovinyl)-3,4-dimethoxy-benzenamine; Homo sapiens [Buchholz 2009]
- N-(1-(3-(1H-imidazol-1-yl)propylamino)-2-nitrovinyl)-4-(trifluoromethyl)-benzenamine; Homo sapiens [Buchholz 2009]
- N-(1-(3-(1H-imidazol-1-yl)propylamino)-2-nitrovinyl)-4-chlorobenzenamine; Homo sapiens [Buchholz 2009]
- N-(1-(3-(1H-imidazol-1-yl)propylamino)-2-nitrovinyl)-4-methoxybenzenamine; Homo sapiens [Buchholz 2009]
- N-(1-(3-(1H-imidazol-1-yl)propylamino)-2-nitrovinyl)benzenamine; Homo sapiens [Buchholz 2009]
- N-(1-(3-(1H-imidazol-1-yl)propylamino)-2-nitrovinyl)naphthalen-1-amine; Homo sapiens [Buchholz 2009]
- N-(1-(3-(4-methyl-1H-imidazol-1-yl)propylamino)-2-nitrovinyl)-2,3-dihydrobenzo[b][1,4]-dioxin-6-amine; Homo sapiens [Buchholz 2009]
- N-(1-(3-(5-methyl-1H-imidazol-1-yl)propylamino)-2-nitrovinyl)-2,3-dihydrobenzo[b][1,4]-dioxin-6-amine; Homo sapiens [Buchholz 2009]
- N-(1-(3-(5-methyl-1H-imidazol-1-yl)propylamino)-2-nitrovinyl)-4-(trifluoromethyl)benzenamine; Homo sapiens [Buchholz 2009]
- N-(1-(3-(5-methyl-1H-imidazol-1-yl)propylamino)-2-nitrovinyl)-4-chloro-benzenamine; Homo sapiens [Buchholz 2009]
- N-(1-(3-(5-methyl-1H-imidazol-1-yl)propylamino)-2-nitrovinyl)cyclohexanamine; Homo sapiens [Buchholz 2009]
- N-(1-(3-(5-methyl-1H-imidazol-1-yl)propylamino)-2-nitrovinyl)naphthalen-1-amine; Homo sapiens [Buchholz 2009]
- N-(2,3-dihydro-1,4-benzodioxin-6-yl)-N'-[3-(5-methyl-1H-imidazol-1-yl)propyl]thiourea; Homo sapiens [Xu 2019]
- N-(3,4-dimethoxyphenyl)-4-[2-(5-methyl-1H-imidazol-1-yl)ethyl]-1,3-thiazol-2-amine; Homo sapiens [Tran 2019]
- N-(3,4-dimethoxyphenyl)-5-[2-(5-methyl-1H-imidazol-1-yl)ethyl]-1,3,4-oxadiazol-2-amine; Homo sapiens [Tran 2019]
- N-(3,4-dimethoxyphenyl)-N'-(4-methyl-1H-imidazol-1-yl)thiourea; Homo sapiens [Vijayan 2019]
- N-(3,4-dimethoxyphenyl)-N'-(5-methyl-1H-imidazol-1-yl)thiourea; Homo sapiens [Vijayan 2019]
- N-(3,4-dimethoxyphenyl)-N'-1H-imidazol-1-ylthiourea; Homo sapiens [Vijayan 2019]
- N-(3,4-dimethoxyphenyl)-N'-[3-(1H-imidazol-1-yl)-2-methylpropyl]thiourea; Homo sapiens [Xu 2019]
- N-(3,4-dimethoxyphenyl)-N'-[3-(1H-imidazol-1-yl)propyl]thiourea; Homo sapiens [Xu 2019, Vijayan 2019]
- N-(3,4-dimethoxyphenyl)-N'-[3-(5-methyl-1H-imidazol-1-yl)propyl]thiourea; Homo sapiens [Ngo 2018, Xu 2019, Tran 2019]
- N-(3-(1H-imidazol-1-yl)propyl)-N-cyclohexyl-2-nitroethene-1,1-diamine; Homo sapiens [Buchholz 2009]
- N-(3-(1H-imidazol-1-yl)propyl)-N-methyl-2-nitroethene-1,1-diamine; Homo sapiens [Buchholz 2009]
- N-(3-(2-(2-aminopyridin-4-yl)ethoxy)-4-methoxyphenyl)-N'-(3-(5-methyl-1H-imidazol-1-yl)propyl)thiourea; Homo sapiens [Ngo 2018]
- N-(3-(2-aminoethoxy)-4-methoxyphenyl)-N'-(3-(5-methyl-1H-imidazol-1-yl)propyl)thiourea; Homo sapiens [Ngo 2018]
- N-(3-(3-(2-aminopyridin-4-yl)propoxy)-4-methoxyphenyl)-N'-(3-(5-methyl-1H-imidazol-1-yl)propyl)thiourea; Homo sapiens [Ngo 2018]
- N-(3-(3-aminopropoxy)-4-methoxyphenyl)-N'-(3-(5-methyl-1H-imidazol-1-yl)propyl)thiourea; Homo sapiens [Ngo 2018]
- N-(3-(4-(2-aminopyridin-4-yl)butoxy)-4-methoxyphenyl)-N'-(3-(5-methyl-1H-imidazol-1-yl)propyl)thiourea; Homo sapiens [Ngo 2018]
- N-(3-(4-(dimethylamino)butoxy)-4-methoxyphenyl)-N'-(3-(5-methyl-1H-imidazol-1-yl)propyl)thiourea; Homo sapiens [Ngo 2018]
- N-(3-(4-aminobutoxy)-4-methoxyphenyl)-N'-(3-(5-methyl-1H-imidazol-1-yl)propyl)thiourea; Homo sapiens [Ngo 2018]
- N-(3-methoxy-4-[[4-(piperidin-4-yl)phenyl]methoxy]phenyl)-N'-[3-(5-methyl-1H-imidazol-1-yl)propyl]thiourea; Homo sapiens [Xu 2019]
- N-(4'-fluoro[1,1'-biphenyl]-2-yl)-4-methyl-1H-imidazol-1-amine; Homo sapiens [Vijayan 2019]
- N-(4-((1-(2-aminoethyl)piperidin-4-yl)carbamoyl)phenyl)-N'-(3-(5-methyl-1H-imidazol-1-yl)propyl)thiourea; Homo sapiens [Ngo 2018]
- N-(4-(2-(((2-aminopyridin-4-yl)methyl)amino)-2-oxoethoxy)phenyl)-N'-(3-(5-methyl-1H-imidazol-1-yl)propyl)thiourea; Homo sapiens [Ngo 2018]
- N-(4-(2-((1-(2-aminoethyl)piperidin-4-yl)amino)-2-oxoethoxy)phenyl)-N'-(3-(5-methyl-1H-imidazol-1-yl)propyl)thiourea; Homo sapiens [Ngo 2018]
- N-(4-(2-(piperazin-1-yl)ethoxy)phenyl)-N'-(3-(5-methyl-1H-imidazol-1-yl)propyl)thiourea; Homo sapiens [Ngo 2018]
- N-(4-(2-oxo-2-(piperazin-1-yl)ethoxy)phenyl)-N'-(3-(5-methyl-1H-imidazol-1-yl)propyl)thiourea; Homo sapiens [Ngo 2018]
- N-(4-(2-oxo-2-(piperidin-4-ylamino)ethoxy)phenyl)-N'-(3-(5-methyl-1H-imidazol-1-yl)propyl)thiourea; Homo sapiens [Ngo 2018]
- N-(4-(4-(2-aminopyridin-4-yl)butoxy)phenyl)-N'-(3-(5-methyl-1H-imidazol-1-yl)propyl)thiourea; Homo sapiens [Ngo 2018]
- N-(4-[(1E)-3-[4-(2-aminoethyl)piperazin-1-yl]-3-oxoprop-1-en-1-yl]phenyl)-N'-(5-methyl-1H-imidazol-1-yl)thiourea; Homo sapiens [Vijayan 2019]
- N-(4-chlorophenyl)-N'-[2-(1H-imidazol-1-yl)propyl]-2-thioxoimidazolidin-4-one; Homo sapiens [Schilling 2003b]
- N-(4-chlorophenyl)-N'-[3-(1H-imidazol-1-yl)propyl]thiourea; Homo sapiens [Xu 2019]
- N-(4-methoxy-3-(2-(1-methylpiperidin-4-yl)ethoxy)phenyl)-N'-(3-(5-methyl-1H-imidazol-1-yl)propyl)thiourea; Homo sapiens [Ngo 2018]
- N-(4-methoxy-3-(2-(piperazin-1-yl)ethoxy)phenyl)-N'-(3-(5-methyl-1H-imidazol-1-yl)propyl)thiourea; Homo sapiens [Ngo 2018]
- N-(4-methoxy-3-(2-(piperidin-4-yl)ethoxy)phenyl)-N'-(3-(5-methyl-1H-imidazol-1-yl)propyl)thiourea; Homo sapiens [Ngo 2018]
- N-(4-methoxy-3-(3-(methylamino)propoxy)phenyl)-N'-(3-(5-methyl-1H-imidazol-1-yl)propyl)thiourea; Homo sapiens [Ngo 2018]
- N-(4-methoxy-3-(3-(piperazin-1-yl)propoxy)phenyl)-N'-(3-(5-methyl-1H-imidazol-1-yl)propyl)thiourea; Homo sapiens [Ngo 2018]
- N-(4-methoxy-3-(3-(piperidin-4-yl)propoxy)phenyl)-N'-(3-(5-methyl-1H-imidazol-1-yl)propyl)thiourea; Homo sapiens [Ngo 2018]
- N-(4-methoxy-3-(4-(methylamino)butoxy)phenyl)-N'-(3-(5-methyl-1H-imidazol-1-yl)propyl)thiourea; Homo sapiens [Ngo 2018]
- N-(4-methoxy-3-(4-(piperazin-1-yl)butoxy)phenyl)-N'-(3-(5-methyl-1H-imidazol-1-yl)propyl)thiourea; Homo sapiens [Ngo 2018]
- N-(4-methoxy-3-(4-(piperidin-4-yl)butoxy)phenyl)-N'-(3-(5-methyl-1H-imidazol-1-yl)propyl)thiourea; Homo sapiens [Ngo 2018]
- N-(4-methoxy-3-(4-(pyrimidin-2-ylamino)butoxy)phenyl)-N'-(3-(5-methyl-1H-imidazol-1-yl)propyl)thiourea; Homo sapiens [Ngo 2018]
- N-(E)-(4-(3-(4-(2-aminoethyl)piperazin-1-yl)-3-oxoprop-1-en-1-yl)phenyl)-N'-(3-(5-methyl-1H-imidazol-1-yl)propyl)thiourea; Homo sapiens [Ngo 2018]
- N-(trimethylsilyl)-imidazole; Homo sapiens [Schilling 2003b]
- N-[3-(1H-imidazol-1-yl)propyl]-5-methoxy-1,3-benzothiazol-2-amine; Homo sapiens [Buchholz 2006]
- N-[3-(1H-imidazol-1-yl)propyl]-6-methoxy-1,3-benzothiazol-2-amine; Homo sapiens [Buchholz 2006]
- N-[3-(1H-imidazol-1-yl)propyl]-N'-phenylthiourea; Homo sapiens [Vijayan 2019]
- N-[3-(4-aminobutoxy)-4-methoxyphenyl]-N'-[3-(2-methyl-1H-imidazol-1-yl)propyl]thiourea; Homo sapiens [Xu 2019]
- N-[3-methoxy-4-[(piperidin-4-yl)methoxy]phenyl]-N'-(5-methyl-1H-imidazol-1-yl)thiourea; Homo sapiens [Vijayan 2019]
- N-[4-(2-aminoethoxy)-3-methoxyphenyl]-N'-(5-methyl-1H-imidazol-1-yl)thiourea; Homo sapiens [Vijayan 2019]
- N-[4-(3-aminopropoxy)-3-methoxyphenyl]-N'-(5-methyl-1H-imidazol-1-yl)thiourea; Homo sapiens [Vijayan 2019]
- N-[4-(4-aminobutoxy)-3-methoxyphenyl]-N'-(5-methyl-1H-imidazol-1-yl)thiourea; Homo sapiens [Vijayan 2019]
- N-[4-[3-(2-aminopyridin-4-yl)propoxy]-3-methoxyphenyl]-N'-(5-methyl-1H-imidazol-1-yl)thiourea; Homo sapiens [Vijayan 2019]
- N-Acetylimidazole; Homo sapiens [Schilling 2003b]
- N-benzoylimidazole; Homo sapiens [Schilling 2003b]
- N-diethylcysteamine; Mus musculus, Drosophila melanogaster [Schilling 2005, Schilling 2007b]
- N-dimethylcysteamine; Mus musculus, Homo sapiens [Schilling 2005, Cynis 2008b]
- N-dimethylcysteamine (isoDromeQC); Drosophila melanogaster [Schilling 2007b]
- N-methylimidazole; Rattus norvegicus [Schilling 2008a]
- N-omega-acetylhistamine; Homo sapiens [Schilling 2003b, Huang 2005a, Gontsarova 2008]
- N-omega-acetylhistamine (0.14 mM, 33% inhibition); Homo sapiens [Huang 2005b]
- N-omega-acetylhistamine (isoDromeQC); Drosophila melanogaster [Schilling 2007b]
- N-omega-acetylhistamine (weak inhibition; weak inhibition); Homo sapiens [Pozzi 2018]
- N2-[(2S)-1-hydroxy-2-[[3-(5-methyl-1H-imidazol-1-yl)propyl]amino]-3-phenylpropyl]-L-alaninamide; Homo sapiens [Tran 2019]
- NEM; Sus scrofa [Busby 1987]
- NH4Cl (1.0 M); Bos taurus [Fischer 1987]
- NiCl2 (0.1 mM); Sus scrofa [Busby 1987]
- nitron (0.14 mM, 39% inhibition); Homo sapiens [Huang 2005b]
- Nomega-acetylhistamine; Homo sapiens, Mus musculus, Drosophila melanogaster, Ixodes scapularis [Ruiz-Carrillo 2011, Koch 2012a, Huang 2011, Huang 2014]
- oxalic acid diimidazolidide; Homo sapiens [Schilling 2003b]
- P150/03 (isoDromeQC); Drosophila melanogaster [Schilling 2007b]
- PBD150; Homo sapiens, Rattus norvegicus, Ixodes scapularis [Cynis 2008a, Schilling 2008a, Huang 2011, Huang 2014, Li 2016, Xu 2019, Pozzi 2018]
- PBD150 (highly potent inhibitor); Homo sapiens, Mus musculus [Ruiz-Carrillo 2011]
- PBD150 (potent competitive inhibitor, i.e. 1-(3,4-dimethoxyphenyl)-3-(3-imidazol-1-ylpropyl)thiourea; potent competitive inhibitor, i.e. 1-(3,4-dimethoxyphenyl)-3-(3-imidazol-1-ylpropyl)thiourea); Drosophila melanogaster [Koch 2012a]
- PBD150 (potent inhibitor); Homo sapiens, Mus musculus [Koch 2012b]
- PQ529 (can efficiently inhibit the activity of both glutaminyl cyclase isozymes QC and isoQC. Treatment with PQ529 for 48 h significantly blocks the binding of CC2C6 to the cell surface in a dosage-dependent manner in wild-type, but not in isoQC-deficient cells); Homo sapiens [Wu 2019]
- PQ912; Homo sapiens [Xu 2019, Pozzi 2018]
- SEN-177 (the triazole based inhibitor, SEN177 coordinates with the catalytically important Zn2+ ion of sQC and has made several hydrophobic interactions with active site residues such as W207, F325, and W329); Homo sapiens [Vijayan 2019]
- SEN-180; Homo sapiens [Vijayan 2019]
- SEN-817; Homo sapiens [Vijayan 2019]
- SEN177; Homo sapiens [Logtenberg 2019, Vijayan 2019, Tran 2019]
- SEN177 (i.e. 6''-fluoro-4-(4-methyl-4H-[1,2,4]triazol-3-yl)-3,4,5,6-tetrahydro-2H-[1,2',3',3'']terpyridine, binding structure with Golgi-resident hQC; i.e. 6''-fluoro-4-(4-methyl-4H-[1,2,4]triazol-3-yl)-3,4,5,6-tetrahydro-2H-[1,2',3',3'']terpyridine, binding structure with secretory hQC); Homo sapiens [Pozzi 2018]
- Sen180; Homo sapiens [Vijayan 2019]
- Sen817; Homo sapiens [Vijayan 2019]
- ZnCl2 (0.1 mM); Sus scrofa [Busby 1987]

Enzyme: EC 2.3.2.5: glutaminyl-peptide cyclotransferase.

References:
[Busby 1987] Busby, W.H.; Quackenbush, G.E.; Humm, J.; Youngblood, W.W.; Kizer, J.S. An enzyme(s) that converts glutaminyl-peptides into pyroglutamyl-peptides. Presence in pituitary, brain, adrenal medulla, and lymphocytes (1987), J. Biol. Chem., 262, 8532-8536.
[Fischer 1987] Fischer, W.H.; Spiess, J. Identification of a mammalian glutaminyl cyclase converting glutaminyl into pyroglutamyl peptides (1987), Proc. Natl. Acad. Sci. USA, 84, 3628-3632.
[Bateman 2001] Bateman, R.C., Jr.; Temple, J.S.; Misquitta, S.A.; Booth, R.E. Evidence for essential histidines in human pituitary glutaminyl cyclase (2001), Biochemistry, 40, 11246-11250.
[Schilling 2003a] Schilling, S.; Manhart, S.; Hoffmann, T.; Ludwig, H.H.; Wasternack, C.; Demuth, H.U. Substrate specificity of glutaminyl cyclases from plants and animals (2003), Biol. Chem., 384, 1583-1592.
[Schilling 2004] Schilling, S.; Hoffmann, T.; Manhart, S.; Hoffmann, M.; Demuth, H.U. Glutaminyl cyclases unfold glutamyl cyclase activity under mild acid conditions (2004), FEBS Lett., 563, 191-196.
[Schilling 2003b] Schilling, S.; Niestroj, A.J.; Rahfeld, J.U.; Hoffmann, T.; Wermann, M.; Zunkel, K.; Wasternack, C.; Demuth, H.U. Identification of human glutaminyl cyclase as a metalloenzyme. Potent inhibition by imidazole derivatives and heterocyclic chelators (2003), J. Biol. Chem., 278, 49773-49779.
[Huang 2005a] Huang, K.F.; Liu, Y.L.; Cheng, W.J.; Ko, T.P.; Wang, A.H. Crystal structures of human glutaminyl cyclase, an enzyme responsible for protein N-terminal pyroglutamate formation (2005), Proc. Natl. Acad. Sci. USA, 102, 13117-13122.
[Huang 2005b] Huang, K.F.; Liu, Y.L.; Wang, A.H. Cloning, expression, characterization, and crystallization of a glutaminyl cyclase from human bone marrow: a single zinc metalloenzyme (2005), Protein Expr. Purif., 43, 65-72.
[Schilling 2005] Schilling, S.; Cynis, H.; von Bohlen, A.; Hoffmann, T.; Wermann, M.; Heiser, U.; Buchholz, M.; Zunkel, K.; Demuth, H.U. Isolation, catalytic properties, and competitive inhibitors of the zinc-dependent murine glutaminyl cyclase (2005), Biochemistry, 44, 13415-13424.
[Schilling 2007a] Schilling, S.; Stenzel, I.; von Bohlen, A.; Wermann, M.; Schulz, K.; Demuth, H.U.; Wasternack, C. Isolation and characterization of the glutaminyl cyclases from Solanum tuberosum and Arabidopsis thaliana: implications for physiological functions (2007), Biol. Chem., 388, 145-153.
[Buchholz 2006] Buchholz, M.; Heiser, U.; Schilling, S.; Niestroj, A.J.; Zunkel, K.; Demuth, H.U. The first potent inhibitors for human glutaminyl cyclase: synthesis and structure-activity relationship (2006), J. Med. Chem., 49, 664-677.
[Schilling 2007b] Schilling, S.; Lindner, C.; Koch, B.; Wermann, M.; Rahfeld, J.U.; von Bohlen, A.; Rudolph, T.; Reuter, G.; Demuth, H.U. Isolation and characterization of glutaminyl cyclases from Drosophila: evidence for enzyme forms with different subcellular localization (2007), Biochemistry, 46, 10921-10930.
[Cynis 2008a] Cynis, H.; Scheel, E.; Saido, T.C.; Schilling, S.; Demuth, H.U. Amyloidogenic processing of amyloid precursor protein: evidence of a pivotal role of glutaminyl cyclase in generation of pyroglutamate-modified amyloid-beta (2008), Biochemistry, 47, 7405-7413.
[Gontsarova 2008] Gontsarova, A.; Kaufmann, E.; Tumani, H.; Dressel, A.; Mandel, F.; Wiesmueller, K.H.; Kunert-Keil, C.; Brinkmeier, H. Glutaminyl cyclase activity is a characteristic feature of human cerebrospinal fluid (2008), Clin. Chim. Acta, 389, 152-159.
[Cynis 2008b] Cynis, H.; Rahfeld, J.U.; Stephan, A.; Kehlen, A.; Koch, B.; Wermann, M.; Demuth, H.U.; Schilling, S. Isolation of an isoenzyme of human glutaminyl cyclase: retention in the Golgi complex suggests involvement in the protein maturation machinery (2008), J. Mol. Biol., 379, 966-980.
[Schilling 2008a] Schilling, S.; Appl, T.; Hoffmann, T.; Cynis, H.; Schulz, K.; Jagla, W.; Friedrich, D.; Wermann, M.; Buchholz, M.; Heiser, U.; von Hoersten, S.; Demuth, H.U. Inhibition of glutaminyl cyclase prevents pGlu-Abeta formation after intracortical/hippocampal microinjection in vivo/in situ (2008), J. Neurochem., 106, 1225-1236.
[Seifert 2009] Seifert, F.; Schulz, K.; Koch, B.; Manhart, S.; Demuth, H.U.; Schilling, S. Glutaminyl cyclases display significant catalytic proficiency for glutamyl substrates (2009), Biochemistry, 48, 11831-11833.
[Stephan 2009] Stephan, A.; Wermann, M.; Von Bohlen, A.; Koch, B.; Cynis, H.; Demuth, H.; Schilling, S. Mammalian glutaminyl cyclases and their isoenzymes have identical enzymatic characteristics (2009), FEBS J., 276, 6522-6536.
[Buchholz 2009] Buchholz, M.; Hamann, A.; Aust, S.; Brandt, W.; Boehme, L.; Hoffmann, T.; Schilling, S.; Demuth, H.U.; Heiser, U. Inhibitors for human glutaminyl cyclase by structure based design and bioisosteric replacement (2009), J. Med. Chem., 52, 7069-7080.
[Ruiz-Carrillo 2011] Ruiz-Carrillo, D.; Koch, B.; Parthier, C.; Wermann, M.; Dambe, T.; Buchholz, M.; Ludwig, H.H.; Heiser, U.; Rahfeld, J.U.; Stubbs, M.T.; Schilling, S.; Demuth, H.U. Structures of glycosylated mammalian glutaminyl cyclases reveal conformational variability near the active center (2011), Biochemistry, 50, 6280-6288.
[Koch 2012a] Koch, B.; Kolenko, P.; Buchholz, M.; Ruiz Carrillo, D.; Parthier, C.; Wermann, M.; Rahfeld, J.U.; Reuter, G.; Schilling, S.; Stubbs, M.T.; Demuth, H.U. Crystal structures of glutaminyl cyclases (QCs) from Drosophila melanogaster reveal active site conservation between insect and mammalian QCs (2012), Biochemistry, 51, 7383-7392.
[Koch 2012b] Koch, B.; Buchholz, M.; Wermann, M.; Heiser, U.; Schilling, S.; Demuth, H.U. Probing secondary glutaminyl cyclase (QC) inhibitor interactions applying an in silico-modeling/site-directed mutagenesis approach: implications for drug development (2012), Chem. Biol. Drug Des., 80, 937-946.
[Huang 2011] Huang, K.F.; Liaw, S.S.; Huang, W.L.; Chia, C.Y.; Lo, Y.C.; Chen, Y.L.; Wang, A.H. Structures of human Golgi-resident glutaminyl cyclase and its complexes with inhibitors reveal a large loop movement upon inhibitor binding (2011), J. Biol. Chem., 286, 12439-12449.
[Huang 2010] Huang, W.L.; Wang, Y.R.; Ko, T.P.; Chia, C.Y.; Huang, K.F.; Wang, A.H. Crystal structure and functional analysis of the glutaminyl cyclase from Xanthomonas campestris (2010), J. Mol. Biol., 401, 374-388.
[Huang 2014] Huang, K.F.; Hsu, H.L.; Karim, S.; Wang, A.H. Structural and functional analyses of a glutaminyl cyclase from Ixodes scapularis reveal metal-independent catalysis and inhibitor binding (2014), Acta Crystallogr. Sect. D, 70, 789-801.
[Li 2016] Li, M.; Dong, Y.; Yu, X.; Zou, Y.; Zheng, Y.; Bu, X.; Quan, J.; He, Z.; Wu, H. Inhibitory effect of flavonoids on human glutaminyl cyclase (2016), Bioorg. Med. Chem., 24, 2280-2286 .
[Ngo 2018] Ngo, V.T.H.; Hoang, V.H.; Tran, P.T.; Van Manh, N.; Ann, J.; Kim, E.; Cui, M.; Choi, S.; Lee, J.; Kim, H.; Ha, H.J.; Choi, K.; Kim, Y.H.; Lee, J. Structure-activity relationship investigation of Phe-Arg mimetic region of human glutaminyl cyclase inhibitors (2018), Bioorg. Med. Chem., 26, 3133-3144 .
[Wu 2019] Wu, Z.; Weng, L.; Zhang, T.; Tian, H.; Fang, L.; Teng, H.; Zhang, W.; Gao, J.; Hao, Y.; Li, Y.; Zhou, H.; Wang, P. Identification of glutaminyl cyclase isoenzyme isoQC as a regulator of SIRPalpha-CD47 axis (2019), Cell Res., 29, 502-505 .
[Xu 2019] Xu, A.; He, F.; Yu, C.; Qu, Y.; Zhang, Q.; Lv, J.; Zhang, X.; Ran, Y.; Wei, C.; Wu, J. The development of small molecule inhibitors of glutaminyl cyclase and isoglutaminyl cyclase for Alzheimers disease (2019), ChemistrySelect, 4, 10591-10600 .
[Pozzi 2018] Pozzi, C.; Di Pisa, F.; Benvenuti, M.; Mangani, S. The structure of the human glutaminyl cyclase-SEN177 complex indicates routes for developing new potent inhibitors as possible agents for the treatment of neurological disorders (2018), J. Biol. Inorg. Chem., 23, 1219-1226 .
[Hielscher-Michael 2016] Hielscher-Michael, S.; Griehl, C.; Buchholz, M.; Demuth, H.U.; Arnold, N.; Wessjohann, L.A. Natural products from microalgae with potential against Alzheimers disease sulfolipids are potent glutaminyl cyclase inhibitors (2016), Mar. Drugs, 14, 203 .
[Logtenberg 2019] Logtenberg, M.E.W.; Jansen, J.H.M.; Raaben, M.; Toebes, M.; Franke, K.; Brandsma, A.M.; Matlung, H.L.; Fauster, A.; Gomez-Eerland, R.; Bakker, N.A.M.; van der Schot, S.; Marijt, K.A.; Verdoes, M.; Haanen, J.B.A.G.; van den Berg, J.H.; Neefjes, J.; van den Berg, T.K.; Brummelkamp, T.R.; Leusen, J.H.W.; Scheeren, F.A.; Schumacher, T.N. Glutaminyl cyclase is an enzymatic modifier of the CD47-SIRPalpha axis and a target for cancer immunotherapy (2019), Nat. Med., 25, 612-619 .
[Vijayan 2019] Vijayan, D.K.; Zhang, K.Y.J. Human glutaminyl cyclase Structure, function, inhibitors and involvement in Alzheimers disease (2019), Pharmacol. Res., 147, 104342 .
[Tran 2019] Tran, P.; Hoang, V.; Lee, J.; Hien, T.; Tung, N.; Ngo, S. In vitro and in silico determination of glutaminyl cyclase inhibitors (2019), RSC Adv., 9, 29619-29627 .